MNXR94764: 2-Acyl-sn-glycero-3-phosphoglycerol (n-C12:0) transporter via facilitated diffusion (periplasm)

Reaction: 2-Acyl-sn-glycero-3-phosphoglycerol (n-C12:0) [side 1] = 2-Acyl-sn-glycero-3-phosphoglycerol (n-C12:0) [side 2]
Mass and charge balanced. Transport between compartments.
Compounds:
- 2-Acyl-sn-glycero-3-phosphoglycerol (n-C12:0) (MNXM3450; biggM:2agpg120)

The same reaction in each source database:
- BiGG 2AGPG120tipp (2-Acyl-sn-glycero-3-phosphoglycerol (n-C12:0) transporter via facilitated diffusion (periplasm)): 2-Acyl-sn-glycero-3-phosphoglycerol (n-C12:0) [cytosol] = 2-Acyl-sn-glycero-3-phosphoglycerol (n-C12:0) [periplasm]
